Ppp2r1a (protein phosphatase 2 scaffold subunit A alpha)
Rattus norvegicus, PhosphoSitePlus regulatory sites

Protein type: Motility/polarity/chemotaxis; PHOSPHATASE; Protein phosphatase, regulatory subunit
UniProt: Q5XI34

Modified sites with a known effect (3):
- T268 phosphorylation: YMVADKFtELQKAVG | function: molecular association, regulation; protein conformation | protein binding: PPP2CA (disrupted) | note: defect in holoenzyme assembly | PMID 24465463
- S303 phosphorylation: AEVRAAAsHKVKEFC | domain HEAT | function: molecular association, regulation; protein conformation | protein binding: PPP2CA (disrupted) | note: defect in holoenzyme assembly | PMID 24465463
- S314 phosphorylation: KEFCENLsADCRENV | function: molecular association, regulation; protein conformation | protein binding: PPP2CA (disrupted) | note: defect in holoenzyme assembly | PMID 24465463
